Possible Mus musculus genes, matched automatically to the figure's text: Klf12, ac, Tnf, Il1

Caption: Schematic diagram of the molecular mechanism by which antimicrobial peptide C-1b(3-13) inhibits atherosclerosis via the miR-590-5p-regulated KLF12/p300 axis. AMP C-1b(3-13) upregulates miR-590-5p, which directly binds to the 3′UTR of KLF12 mRNA, thereby suppressing KLF12 expression. KLF12 downregulation reduces nuclear accumulation of p300, consequently attenuating NF-κB signaling pathway activation. Consequently, AMP C-1b(3-13) alleviates inflammatory responses in foam cells and suppresses aortic plaque formation. Red arrows: pathology; Green arrows: AMP treatment
Paper: The Frog Skin-Derived Antimicrobial Peptide Suppresses Atherosclerosis by Modulating the KLF12/p300 Axis Through miR-590-5p. Fan Fan, et al. Int J Mol Sci. 2025 Dec;26(23). PMC12691761, F7
Pathway figure: Molecular mechanism by which antimicrobial peptide C-1b(3-13) inhibits atherosclerosis via the miR-590-5p-regulated KLF12/p300 axis
